Relations of Homo sapiens oleic acid in Recon X, through Pathway Commons
The pairs below are inferred automatically from reactions and complexes. Any citations are for those, not for the pair itself.

oleic acid is produced from cholesteryl oleate [PMID 8112342, 11230747].
oleic acid is used to produce adenosine 5'-monophosphate [PMID 8584017].
oleic acid reacts with coenzyme A(4-) [PMID 8584017]; holo-[acyl-carrier protein] [PMID 9159116].